Kinetic measurements of one enzymatic reaction
Homo sapiens: 3alpha-hydroxysteroid 3-dehydrogenase (EC 1.1.1.357), AKR1C4 (P17516). Source: Selective and potent inhibitors of human 20alpha-hydroxysteroid dehydrogenase (AKR1C1) that metabolizes neurosteroids derived from progesterone (PMID 12604236).
  - forward direction; recombinant; pH 7, 25 °C; Km(3alpha-Hydroxy-5alpha-pregnan-20-one) 2e-07 M, concentration(NADP+) 0.00025 M, kcat/Km(3alpha-Hydroxy-5alpha-pregnan-20-one) 3.333e+05 M^-1 s^-1, kcat 0.06667 s^-1
Homo sapiens: 3alpha-hydroxysteroid 3-dehydrogenase (EC 1.1.1.357), AKR1C4 (P17516). Source: Why boys will be boys: two pathways of fetal testicular androgen biosynthesis are needed for male sexual differentiation (PMID 21802064).
  - reverse direction; rate law Michaelis-Menten; recombinant; pH 7.4, 37 °C; concentration(NADPH) 1e-06 M, Vmax 2.5e-07 g/(s g, concentration(5alpha-Pregnane-3,20-dione) 0 to 0.0001 M, Km(5alpha-Pregnane-3,20-dione) 4.9e-06 M
  - reverse direction
Homo sapiens: 3alpha-hydroxysteroid 3-dehydrogenase (EC 1.1.1.357), AKR1C3 (P42330). Source: Selective and potent inhibitors of human 20alpha-hydroxysteroid dehydrogenase (AKR1C1) that metabolizes neurosteroids derived from progesterone (PMID 12604236).
  - forward direction; recombinant; pH 7, 25 °C; concentration(NADP+) 0.00025 M, concentration(3alpha-Hydroxy-5alpha-pregnan-20-one) 1e-05 M, kcat 0.001333 s^-1
Homo sapiens: 3alpha-hydroxysteroid 3-dehydrogenase (EC 1.1.1.357), AKR1C2 (P52895). Source: Selective serotonin reuptake inhibitors directly alter activity of neurosteroidogenic enzymes (PMID 10557352).
  - reverse direction; tissue fetal brain; rate law Michaelis-Menten; recombinant; pH 7.3, 37 °C; concentration(NADPH) 0.002 M, Km(5alpha-Pregnane-3,20-dione) 7.2e-09 ± 1e-11 M, concentration(5alpha-Pregnane-3,20-dione) 1e-08 to 0.0001 M, Vmax/Km(5alpha-Pregnane-3,20-dione) 291.7 l g^-1 s^-1, Vmax 2.1e-06 ± 7.333e-09 mol s^-1 g^-1
  - reverse direction; tissue fetal brain; activated by Fluoxetine; rate law Michaelis-Menten; recombinant; pH 7.3, 37 °C; Km(5alpha-Pregnane-3,20-dione) 6.3e-10 ± 1e-11 M, concentration(5alpha-Pregnane-3,20-dione) 1e-08 to 0.0001 M, Vmax/Km(5alpha-Pregnane-3,20-dione) 4492 l g^-1 s^-1, concentration(NADPH) 0.002 M, concentration(Fluoxetine) 5e-05 M, Vmax 2.83e-06 ± 9.333e-09 mol s^-1 g^-1
  - reverse direction; tissue fetal brain; activated by Paroxetine; rate law Michaelis-Menten; recombinant; pH 7.3, 37 °C; Vmax 1.369e-06 ± 1.15e-08 mol s^-1 g^-1, concentration(5alpha-Pregnane-3,20-dione) 1e-08 to 0.0001 M, concentration(NADPH) 0.002 M, Km(5alpha-Pregnane-3,20-dione) 2.6e-10 ± 1e-11 M, concentration(Paroxetine) 5e-05 M, Vmax/Km(5alpha-Pregnane-3,20-dione) 5275 l g^-1 s^-1
  - reverse direction; tissue fetal brain; activated by Sertraline; rate law Michaelis-Menten; recombinant; pH 7.3, 37 °C; concentration(NADPH) 0.002 M, concentration(5alpha-Pregnane-3,20-dione) 1e-08 to 0.0001 M, Km(5alpha-Pregnane-3,20-dione) 6.9e-10 ± 3e-11 M, Vmax 2.002e-06 ± 9.5e-09 mol s^-1 g^-1, concentration(Sertraline) 5e-05 M, Vmax/Km(5alpha-Pregnane-3,20-dione) 2902 l g^-1 s^-1
  - reverse direction; tissue fetal brain; rate law Michaelis-Menten; recombinant; pH 7.3, 37 °C; Vmax/Km(5alpha-Pregnane-3,20-dione) 191.7 l g^-1 s^-1, Vmax 1.903e-06 ± 5.883e-08 mol s^-1 g^-1, concentration(NADPH) 0.002 M, concentration(5alpha-Pregnane-3,20-dione) 1e-08 to 0.0001 M, Km(5alpha-Pregnane-3,20-dione) 9.93e-09 ± 4e-11 M, concentration(Imipramine) 5e-05 M
  - forward direction; tissue fetal brain; rate law Michaelis-Menten; recombinant; pH 8.9, 37 °C; concentration(NADP+) 0.002 M, Vmax/Km(3alpha-Hydroxy-5alpha-pregnan-20-one) 0.003333 l g^-1 s^-1, concentration(3alpha-Hydroxy-5alpha-pregnan-20-one) 1e-08 to 0.0001 M, Vmax 1.183e-07 ± 1.667e-10 mol s^-1 g^-1, Km(3alpha-Hydroxy-5alpha-pregnan-20-one) 4.3e-08 ± 2e-11 M
  - forward direction; tissue fetal brain; rate law Michaelis-Menten; recombinant; pH 8.9, 37 °C; Km(3alpha-Hydroxy-5alpha-pregnan-20-one) 3.09e-08 ± 3e-11 M, concentration(NADP+) 0.002 M, Vmax/Km(3alpha-Hydroxy-5alpha-pregnan-20-one) 0.01333 l g^-1 s^-1, concentration(Fluoxetine) 5e-05 M, Vmax 4.5e-07 ± 6.167e-09 mol s^-1 g^-1, concentration(3alpha-Hydroxy-5alpha-pregnan-20-one) 1e-08 to 0.0001 M
  - forward direction; tissue fetal brain; rate law Michaelis-Menten; recombinant; pH 8.9, 37 °C; concentration(3alpha-Hydroxy-5alpha-pregnan-20-one) 1e-08 to 0.0001 M, Vmax 1.483e-07 ± 1.667e-10 mol s^-1 g^-1, concentration(NADP+) 0.002 M, Vmax/Km(3alpha-Hydroxy-5alpha-pregnan-20-one) 0.01 l g^-1 s^-1, Km(3alpha-Hydroxy-5alpha-pregnan-20-one) 1.5e-08 ± 1e-11 M, concentration(Paroxetine) 5e-05 M
  - forward direction; tissue fetal brain; rate law Michaelis-Menten; recombinant; pH 8.9, 37 °C; Km(3alpha-Hydroxy-5alpha-pregnan-20-one) 1.304e-07 ± 1.6e-10 M, concentration(NADP+) 0.002 M, concentration(Sertraline) 5e-05 M, Vmax 1.8e-07 ± 7.167e-09 mol s^-1 g^-1, Vmax/Km(3alpha-Hydroxy-5alpha-pregnan-20-one) 0.001333 l g^-1 s^-1, concentration(3alpha-Hydroxy-5alpha-pregnan-20-one) 1e-08 to 0.0001 M
  - forward direction; tissue fetal brain; rate law Michaelis-Menten; recombinant; pH 8.9, 37 °C; concentration(3alpha-Hydroxy-5alpha-pregnan-20-one) 1e-08 to 0.0001 M, Vmax 6.5e-07 ± 5.55e-08 mol s^-1 g^-1, concentration(Imipramine) 5e-05 M, concentration(NADP+) 0.002 M, Km(3alpha-Hydroxy-5alpha-pregnan-20-one) 7.14e-08 ± 2.2e-10 M, Vmax/Km(3alpha-Hydroxy-5alpha-pregnan-20-one) 0.008333 l g^-1 s^-1
Homo sapiens: 3alpha-hydroxysteroid 3-dehydrogenase (EC 1.1.1.357), AKR1C2 (P52895). Source: Selective and potent inhibitors of human 20alpha-hydroxysteroid dehydrogenase (AKR1C1) that metabolizes neurosteroids derived from progesterone (PMID 12604236).
  - forward direction; recombinant; pH 7, 25 °C; concentration(NADP+) 0.00025 M, Km(3alpha-Hydroxy-5alpha-pregnan-20-one) 2.8e-05 M, kcat/Km(3alpha-Hydroxy-5alpha-pregnan-20-one) 166.7 M^-1 s^-1, kcat 0.004667 s^-1
Homo sapiens: 3alpha-hydroxysteroid 3-dehydrogenase (EC 1.1.1.357), AKR1C2 (P52895). Source: Why boys will be boys: two pathways of fetal testicular androgen biosynthesis are needed for male sexual differentiation (PMID 21802064).
  - reverse direction; rate law Michaelis-Menten; recombinant; pH 7.4, 37 °C; Km(5alpha-Pregnane-3,20-dione) 1.162e-05 ± 6e-08 M, concentration(unknown compound) 0.015 mg/ml, Vmax/Km(5alpha-Pregnane-3,20-dione) 0.02683 l g^-1 s^-1, concentration(NADPH) 1e-06 M, Vmax 3.117e-07 ± 7e-08 mol s^-1 g^-1, concentration(5alpha-Pregnane-3,20-dione) 1e-07 to 0.0001 M
  - reverse direction
Homo sapiens: 3alpha-hydroxysteroid 3-dehydrogenase (EC 1.1.1.357), AKR1C1 (Q04828). Source: Selective and potent inhibitors of human 20alpha-hydroxysteroid dehydrogenase (AKR1C1) that metabolizes neurosteroids derived from progesterone (PMID 12604236).
  - forward direction; recombinant; pH 7, 25 °C; kcat/Km(3alpha-Hydroxy-5alpha-pregnan-20-one) 333.3 M^-1 s^-1, concentration(NADP+) 0.00025 M, Km(3alpha-Hydroxy-5alpha-pregnan-20-one) 3.3e-06 M, kcat 0.001333 s^-1
Mus musculus: 3(or 17)alpha-hydroxysteroid dehydrogenase (EC 1.1.1.209), Akr1c21 (Q91WR5). Source: Characterization of two isoforms of mouse 3(17)alpha-hydroxysteroid dehydrogenases of the aldo-keto reductase family (PMID 15577209).
  - forward direction; tissue kidney; rate law Michaelis-Menten; recombinant; pH 7, 25 °C; kcat/Km(3alpha-Hydroxy-5alpha-pregnan-20-one) 5e+04 M^-1 s^-1, kcat 0.06333 s^-1, concentration(NADP+) 0.00025 M, Km(3alpha-Hydroxy-5alpha-pregnan-20-one) 1.4e-06 M
  - forward direction; tissue kidney; rate law Michaelis-Menten; recombinant; pH 7, 25 °C; kcat/Km(3alpha-Hydroxy-5alpha-pregnan-20-one) 5e+04 M^-1 s^-1, concentration(NADP+) 0.00025 M, Km(3alpha-Hydroxy-5alpha-pregnan-20-one) 2.6e-06 M, kcat 0.1167 s^-1
  - reverse direction; tissue kidney; rate law Michaelis-Menten; recombinant; pH 7, 25 °C; kcat/Km(5alpha-Pregnane-3,20-dione) 3.667e+05 M^-1 s^-1, kcat 0.1483 s^-1, concentration(NADPH) 0.0001 M, Km(5alpha-Pregnane-3,20-dione) 4e-07 M
  - reverse direction; tissue kidney; rate law Michaelis-Menten; recombinant; pH 7, 25 °C; kcat/Km(5alpha-Pregnane-3,20-dione) 5e+05 M^-1 s^-1, concentration(NADPH) 0.0001 M, Km(5alpha-Pregnane-3,20-dione) 4e-07 M, kcat 0.2 s^-1
  - reverse direction; tissue kidney; rate law Michaelis-Menten; recombinant; pH 7, 25 °C; Km(NADPH) 1e-06 M, kcat/Km(NADPH) 1.833e+05 M^-1 s^-1
Rattus norvegicus: 3alpha-hydroxysteroid dehydrogenase (B-specific) (EC 1.1.1.50), Akr1c9 (P23457). Source: Selective serotonin reuptake inhibitors directly alter activity of neurosteroidogenic enzymes (PMID 10557352).
  - reverse direction; tissue liver; rate law Michaelis-Menten; recombinant; pH 7.3, 37 °C; concentration(NADPH) 0.002 M, Vmax 3.707e-06 ± 5.5e-08 mol s^-1 g^-1, Vmax/Km(5alpha-Pregnane-3,20-dione) 61.67 l g^-1 s^-1, concentration(5alpha-Pregnane-3,20-dione) 1e-08 to 0.0001 M, Km(5alpha-Pregnane-3,20-dione) 5.94e-08 ± 8e-11 M
  - reverse direction; tissue liver; activated by Fluoxetine; rate law Michaelis-Menten; recombinant; pH 7.3, 37 °C; concentration(Fluoxetine) 5e-05 M, Km(5alpha-Pregnane-3,20-dione) 6e-10 ± 1e-11 M, concentration(NADPH) 0.002 M, Vmax/Km(5alpha-Pregnane-3,20-dione) 2853 l g^-1 s^-1, Vmax 1.717e-06 ± 3.333e-10 mol s^-1 g^-1, concentration(5alpha-Pregnane-3,20-dione) 1e-08 to 0.0001 M
  - reverse direction; tissue liver; activated by Paroxetine; rate law Michaelis-Menten; recombinant; pH 7.3, 37 °C; concentration(NADPH) 0.002 M, Km(5alpha-Pregnane-3,20-dione) 1.6e-09 ± 1e-11 M, concentration(Paroxetine) 5e-05 M, concentration(5alpha-Pregnane-3,20-dione) 1e-08 to 0.0001 M, Vmax 1.717e-06 ± 2.333e-09 mol s^-1 g^-1, Vmax/Km(5alpha-Pregnane-3,20-dione) 1072 l g^-1 s^-1
  - reverse direction; tissue liver; rate law Michaelis-Menten; recombinant; pH 7.3, 37 °C; Vmax/Km(5alpha-Pregnane-3,20-dione) 56.67 l g^-1 s^-1, concentration(NADPH) 0.002 M, Vmax 3.378e-06 ± 5.167e-08 mol s^-1 g^-1, Km(5alpha-Pregnane-3,20-dione) 6e-08 ± 2e-11 M, concentration(Imipramine) 5e-05 M, concentration(5alpha-Pregnane-3,20-dione) 1e-08 to 0.0001 M
  - forward direction; tissue liver; rate law Michaelis-Menten; recombinant; pH 8.9, 37 °C; Km(3alpha-Hydroxy-5alpha-pregnan-20-one) 1.03e-08 ± 1e-11 M, concentration(NADP+) 0.002 M, Vmax/Km(3alpha-Hydroxy-5alpha-pregnan-20-one) 0.05 l g^-1 s^-1, Vmax 4.983e-07 ± 1.667e-10 mol s^-1 g^-1, concentration(3alpha-Hydroxy-5alpha-pregnan-20-one) 1e-08 to 0.0001 M
  - forward direction; tissue liver; rate law Michaelis-Menten; recombinant; pH 8.9, 37 °C; concentration(Fluoxetine) 5e-05 M, Vmax/Km(3alpha-Hydroxy-5alpha-pregnan-20-one) 0.03333 l g^-1 s^-1, concentration(NADP+) 0.002 M, Vmax 2.75e-07 ± 1.667e-10 mol s^-1 g^-1, Km(3alpha-Hydroxy-5alpha-pregnan-20-one) 1.06e-08 ± 1e-11 M, concentration(3alpha-Hydroxy-5alpha-pregnan-20-one) 1e-08 to 0.0001 M
  - forward direction; tissue liver; rate law Michaelis-Menten; recombinant; pH 8.9, 37 °C; concentration(Paroxetine) 5e-05 M, Vmax/Km(3alpha-Hydroxy-5alpha-pregnan-20-one) 0.01667 l g^-1 s^-1, concentration(3alpha-Hydroxy-5alpha-pregnan-20-one) 1e-08 to 0.0001 M, Km(3alpha-Hydroxy-5alpha-pregnan-20-one) 8.6e-09 ± 3e-10 M, Vmax 1.85e-07 ± 4.5e-08 mol s^-1 g^-1, concentration(NADP+) 0.002 M
  - forward direction; tissue liver; rate law Michaelis-Menten; recombinant; pH 8.9, 37 °C; concentration(Imipramine) 5e-05 M, concentration(NADP+) 0.002 M, Km(3alpha-Hydroxy-5alpha-pregnan-20-one) 1.01e-08 ± 9e-11 M, Vmax/Km(3alpha-Hydroxy-5alpha-pregnan-20-one) 0.01667 l g^-1 s^-1, concentration(3alpha-Hydroxy-5alpha-pregnan-20-one) 1e-08 to 0.0001 M, Vmax 1.85e-07 ± 1.667e-08 mol s^-1 g^-1

Reaction: NADP+ + 3alpha-Hydroxy-5alpha-pregnan-20-one <-> H+ + NADPH + 5alpha-Pregnane-3,20-dione (SABIO-RK)